# aripiprazole
Type: synthetic organic, approved drug

Targets:
- 5-HT1A receptor [HTR1A] (agonist, partial agonist; pKi 8.2; human; PMID 12784105)
- 5-HT1B receptor [HTR1B] (agonist, full agonist; pKi 6.1; human; PMID 12784105)
- 5-HT1D receptor [HTR1D] (agonist, full agonist; pKi 7.2; human; PMID 12784105)
- 5-HT2A receptor [Htr2a] (agonist, partial agonist; pKi 7.7; rat; PMID 12784105)
- 5-HT2A receptor [HTR2A] (agonist, partial agonist; pKi 7.5-8.1; human; PMID 12784105, 12629531)
- 5-HT2C receptor [HTR2C] (agonist, partial agonist; pKi 7.6; human; PMID 12629531)
- 5-HT6 receptor [Htr6] (antagonist; pKi 6.8; rat; PMID 10327430)
- 5-HT7 receptor [Htr7] (agonist, partial agonist; pKi 7.8; rat; PMID 10327430)
- D2 receptor [Drd2] (agonist, partial agonist; pKi 9.7; rat; PMID 10617689)
- D2 receptor [DRD2] (agonist, partial agonist; pEC50 7.4; human; PMID 22025698)
- D2 receptor [DRD2] (agonist, partial agonist; pKi 9.1; human; PMID 23279866)
- D4 receptor [Drd4] (antagonist; pKi 7.3; rat; PMID 10617689)
- H1 receptor [HRH1] (antagonist; pKi 7.5; human; PMID 12629531)